Organism: Lacticaseibacillus paracasei (strain ATCC 334 / BCRC 17002 / CCUG 31169 / CIP 107868 / KCTC 3260 / NRRL B-441) (Lactobacillus paracasei)

Sub-pathway: XMP from xanthine
Step 1 of 1: Xanthine phosphoribosyltransferase, gene xpt (LSEI_1117), UniProt Q03A64, EC 2.4.2.22
  XMP + diphosphate = xanthine + 5-phospho-alpha-D-ribose 1-diphosphate [RHEA:10800]
  Location: Cytoplasm
  Function: Converts the preformed base xanthine, a product of nucleic acid breakdown, to xanthosine 5'-monophosphate (XMP), so it can be reused for RNA or DNA synthesis.
  Evidence for the pathway: by sequence model

Pathway: XMP biosynthesis via salvage pathway (purine metabolism) in Lacticaseibacillus paracasei (strain ATCC 334 / BCRC 17002 / CCUG 31169 / CIP 107868 / KCTC 3260 / NRRL B-441) (Lactobacillus paracasei).
